Organism: Homo sapiens
EC: 2.8.4.3
General function: Involved in catalytic activity
Specific function: Specifically inhibits CDK5 activation by CDK5R1
Domains: Radical_SAM (PF04055), TRAM (PF01938), UPF0004 (PF00919)

Associated metabolites
S-Adenosylmethionine

Gene Ontology
Component: cell part; intracellular part; cytoplasm
Function: metal cluster binding; iron-sulfur cluster binding; 4 iron, 4 sulfur cluster binding; transferase activity; catalytic activity; binding
Process: macromolecule metabolic process; cellular macromolecule metabolic process; rna metabolic process; ncrna metabolic process; trna metabolic process; trna processing; metabolic process; rna modification; trna modification

References
PMID 14702039, PMID 15489334, PMID 11780052, PMID 11042152, PMID 10810093, PMID 10721722, PMID 11882646

Protein: CDK5 regulatory subunit-associated protein 1 (gene CDK5RAP1, UniProt Q96SZ6, HMDBP09011, locus 20pter-q11.23); also called CDK5 activator-binding protein C42